CRCP: pathway-derived functional interactions
Reactome functional interaction network. Organism: Homo sapiens.

- CRCP is acted on by [activation] NFIA, NFIB, NFIC, NFIX, SSB.
- CRCP is functionally linked, without direction, to [same complex, shared input] BDP1, BRF1, BRF2, GTF3A, GTF3C1, GTF3C2, GTF3C3, GTF3C4, GTF3C5, GTF3C6, POU2F1, SNAPC1, SNAPC2, SNAPC3, SNAPC4, SNAPC5, TBP, ZNF143.
- CRCP is functionally linked, without direction, to [same complex] POLR1C, POLR1D, POLR2E, POLR2F, POLR2H, POLR2K, POLR2L, POLR3A, POLR3B, POLR3C, POLR3D, POLR3E, POLR3F, POLR3G, POLR3GL, POLR3H, POLR3K.